Physiological functions of PD-related Rabs
Rab GTPases: The Key Players in the Molecular Pathway of Parkinson’s Disease. Meng-meng Shi, et al. Front Cell Neurosci. 2017;11:81. PMC5369176, FIGURE 1

Physiological functions of PD-related Rabs. Intracellular vesicle trafficking pathways and several related Rab GTPases are presented in the above cell model. Rab1 facilitates endoplasmic reticulum (ER) to Golgi trafficking. Rab3, accompanied by Rab8, mediates the trafficking from trans-Golgi network (TGN) to the plasma membrane. Rab5, serving as a key factor in the early endosome formation, is required for the transport of clathrin-dependent endosomes. Rab7 mediates the fusion of late endosomes and lysosomes, which plays an important role in the autophagy-lysosome pathway. Rab8 and Rab10 facilitate trafficking of glucose transporter type 4 (GLUT4) to the plasma membrane. Rab13 regulates the junctions among epithelial cells. Rab11 and Rab35 regulate the recycling endosome trafficking. Rab7l1 plays a role in the trafficking from lysosome to TGN. Rab32 mediates the fission of mitochondria and the trafficking from TGN to melanosome.

Text mining of the figure suggests these Homo sapiens genes: RAB10, RAB35, RAB32, RAB13
